MNXR193675: reaction in the MetaNetX namespace

Reaction: UDP (MNXM1102128) + alpha-D-Gal-(1->3)-alpha-D-GalNAc-PP-Und (MNXM1132735) + H(+) (MNXM1) = UDP-alpha-D-galactose (MNXM1104754) + N-acetyl-alpha-D-galactosaminyl-di-trans,octa-cis-undecaprenyl diphosphate (MNXM1368155)
Mass and charge balanced.
Compounds:
- UDP (MNXM1102128; chebi:58223), C9H11N2O12P2, charge -3, SMILES O=C1C=CN([C@@H]2O[C@H](COP(=O)([O-])OP(=O)([O-])[O-])[C@@H](O)[C@H]2O)C(=O)N1
- alpha-D-Gal-(1->3)-alpha-D-GalNAc-PP-Und (MNXM1132735; metacycM:CPD-24096), C69H113NO17P2, charge -2, SMILES CC(=O)N[C@H]1[C@@H](OP(=O)([O-])OP(=O)([O-])OC/C=C(/C)CC/C=C(/C)CC/C=C(/C)CC/C=C(/C)CC/C=C(/C)CC/C=C(/C)CC/C=C(/C)CC/C=C(/C)CC/C=C(\C)CC/C=C(\C)CCC=C(C)C)O[C@H](CO)[C@H](O)[C@@H]1O[C@H]1O[C@H](CO)[C@H](O)[C@H](O)[C@H]1O
- H(+) (MNXM1; mnx:PROTON), H, charge 1, SMILES [H+]
- UDP-alpha-D-galactose (MNXM1104754; chebi:66914), C15H22N2O17P2, charge -2, SMILES O=C1C=CN([C@@H]2O[C@H](COP(=O)([O-])OP(=O)([O-])O[C@H]3O[C@H](CO)[C@H](O)[C@H](O)[C@H]3O)[C@@H](O)[C@H]2O)C(=O)N1
- N-acetyl-alpha-D-galactosaminyl-di-trans,octa-cis-undecaprenyl diphosphate (MNXM1368155; chebi:74214), C63H103NO12P2, charge -2, SMILES CC(=O)N[C@H]1[C@@H](OP(=O)([O-])OP(=O)([O-])OC/C=C(/C)CC/C=C(/C)CC/C=C(/C)CC/C=C(/C)CC/C=C(/C)CC/C=C(/C)CC/C=C(/C)CC/C=C(/C)CC/C=C(\C)CC/C=C(\C)CCC=C(C)C)O[C@H](CO)[C@H](O)[C@@H]1O
EC numbers: 2.4.1

The same reaction in each source database:
- MetaCyc RXN-22119: UDP-alpha-D-galactose + alpha-D-GalNAc-PP-Und => alpha-D-Gal-(1->3)-alpha-D-GalNAc-PP-Und + UDP + H+
